Candidate Drosophila melanogaster genes, from OCR of the figure and alias matching: Sod1, vap, Mgtor, ups
Candidate Homo sapiens genes, from OCR of the figure and alias matching: SOD1, VCP, MTOR
Candidate Mus musculus genes, from OCR of the figure and alias matching: nt, Sod1, Vcp, Mtor

Caption: An integrated model for ROS mediated clearance of VAP(P58S) aggregates via UPS. (A) Model depicting novel relationships of SOD1- and mTOR-induced ROS with VAP and VAP(P58S) aggregates. Clearance of VAP(P58S) protein/aggregates appears to be primarily via the UPS, triggered by ROS, which are, in turn, regulated by cellular pathways such as the mTOR pathway, SOD1 and VAP activity. Autophagy does not appear to be a major contributor to aggregate clearance, under the conditions of our experiment. (B) A hypothetical model proposing the possible link between VAP, ROS and UPS. VAP could regulate the UPS via the ERAD pathway due to its interaction with VCP via dFAF1/Caspar. ROS could be the connecting link between the mTOR pathway and ERK pathway, which together regulate the components of the proteasomal machinery. The link between VAP and ROS that we have demonstrated could modulate proteasomal activity in the cell. Gray italic text, gene; gray upper-case non-italic text, proteins; red text, cellular mechanisms; blue text, drugs; black arrows, experimental evidence/this study; green arrows, relationship described in the literature. Numbers in blue circles indicate research papers: (1) ; (2) ; ; (3) ; ; (4) ; ; (5) ; ; (6) ,; ; ; (7) ; (8) ; ; (9) ; .
Paper: SOD1 activity threshold and TOR signalling modulate VAP(P58S) aggregation via reactive oxygen species-induced proteasomal degradation in a Drosophila model of amyotrophic lateral sclerosis. Kriti Chaplot, et al. Dis Model Mech. 2019 Feb 1;12(2):dmm033803. PMC6398501, F8
Pathway figure: An integrated model for ROS mediated clearance of VAP(P58S) aggregates via UPS
